Targets of second messengers

Organism: Bacillus subtilis 168
Source: SubtiWiki functional category

Genes and their functions:
- c-di-AMP riboswitch, kimA (BSU_misc_RNA_7): control of kimA expression
   product: c-di-AMP riboswitch
- c-di-AMP riboswitch, ktrA (BSU_misc_RNA_52): control of ktrA-ktrB expression
   product: c-di-AMP riboswitch
- cpaA (BSU_11640): export of potassium ions
   product: K+/H+ antiporter
   effectors: binds c-di-AMP, which likely activates export activity [PMID 31061098]
   localization: cell membrane (according to UniProt)
- darA (BSU_00290): adaptation to osmotic stress
   product: c-di-AMP-binding PII-like protein
   effectors: binds c-di-AMP [PMID 25433025]
- darB (BSU_14130): control of rel activity, trigger of the stringent response under conditions of potassium starvation
   product: c-di-AMP binding protein
   reaction: apo-darB (under conditions of potassium starvation) binds to rel to trigger (p)ppGpp accumulation [PMID 33619274]
   effectors: binds c-di-AMP [PMID 33619274, 31061098], this prevents binding to rel [PMID 33619274]
- khtT (BSU_09860): potassium ion efflux
   product: K+/H+ antiporter for K+ efflux
   effectors: binds c-di-AMP, which activates export activity [PMID 33790011, 31061098]
   localization: cell membrane (peripheral) (according to UniProt)
- kimA (BSU_04320): potassium uptake
   product: high-affinity K+/H+ symporter
   reaction: K+/H+ symport [PMID 32005818, 28420751]
   effectors: activity is inhibited upon binding of c-di-AMP [PMID 37344476, 31061098]; c-di-AMP binds to the C-terminal cytoplasmic domain of KimA [PMID 37344476]
   kinetics: KM: 215 µM [PMID 32005818]; Vmax 245 nmol min−1 mg−1 [PMID 32005818]
   localization: cell membrane [PMID 30452022]
- ktrA (BSU_31090): potassium uptake
   product: high affinity potassium channel ktrA-ktrB, peripheric membrane component
   reaction: high-affinity uptake of K+ (in complex with ktrB)
   cofactors: Mg2+ (cofactor in the nucleotide-dependent activation of ktrA-ktrB by binding at the intra-dimer ktrA interface site) [PMID 31868587]; Na+, binds at the ATP-ktrA intra-dimer interface, stabilizes the ATP-bound ktrA-ktrB complex and enhances K+ flux activity [PMID 38719864]
   effectors: binds ADP and ATP [PMID 26771197]; activity is inhibited upon binding of c-di-AMP [PMID 30753894, 31061098]; Na+ binding at the ATP-ktrA intra-dimer interface stabilizes the ATP-bound ktrA-ktrB complex and enhances K+ flux activity [PMID 38719864]
   kinetics: the ktrA-ktrB channel has a high affinity for potassium, this is determined by ktrB [PMID 30753894]
   localization: peripheral membrane protein [PMID 12562800]
- ktrC (BSU_14510): potassium uptake
   product: glutamate-controlled potassium channel ktrC-ktrD, peripheric membrane component
   effectors: binds ADP and ATP [PMID 30753894]; the protein binds c-di-AMP, KD = 30 nM, this results in inhibition of potassium uptake [PMID 30753894]; the affinity of ktrC-ktrD for potassium is strongly increased in the presence of glutamate [PMID 32253343]
   kinetics: the ktrC-KtrD channel has a low affinity for potassium, this is determined by ktrD [PMID 30753894]; the affinity of ktrC-ktrD for potassium is strongly increased in the presence of glutamate (from 0.278 mM to 0.17 mM) [PMID 32253343]
   localization: peripheral membrane protein [PMID 12562800]
- mgtE (BSU_13300): magnesium uptake
   product: primary magnesium transporter
   effectors: activity is inhibited by high intracellular Mg2+ concentration [PMID 19798051]; binds c-di-AMP [PMID 31061098]
   localization: cell membrane (according to UniProt)
   essential: yes
- opuCA (BSU_33830): compatible solute transport
   product: glycine betaine/carnitine/choline/arsenobetaine/arsenocholine ABC transporter (ATP-binding protein)
   reaction: uptake of glycine betaine, arsenocholine and arsenobetaine [PMID 29159878]
   effectors: binds c-di-AMP, which likely inhibits uptake activity [PMID 31061098]
   localization: associated to the membrane (via opuCB-opuCD) [PMID 10092453, 18763711]
- comFB (BSU_35460): control of motility
   product: negative effector of motility
   cofactors: Zn2+ [PMID 25423369]
   effectors: binds c-di-GMP, KD: 0.17 μM [PMID 40966295]; binds c-di-AMP, KD: 121 μM [PMID 40966295]
   localization: forms dimers [PMID 25423369]; cytoplasma [PMID 25423369]; localizes to one or both cell poles [PMID 21278288]
- motI (BSU_22910): control of motA activity
   product: c-di-GMP receptor protein
   cofactors: c-di-GMP [PMID 22821967]
   effectors: binding of c-di-GMP stimulates the inhibitory interaction with motA [PMID 22821967]
   localization: forms motA-dependent spots at the membrane [PMID 29196522]
- ydaK (BSU_04280): unknown
   product: putative c-di-GMP receptor protein, general stress protein
   cofactors: binds c-di-GPM at high concentration (K(D) for c-di-GMP: 1.1 myM) [PMID 23893111]
   localization: cell membrane, forms clusters at the cell poles and septa (with ydaM and ydaN) [PMID 27897378]
- ykuI (BSU_14090): unknown
   product: c-di-GMP binding protein
- dnaG (BSU_25210): DNA replication
   product: DNA primase
   EC: 2.7.7.-
   reaction: synthesis of RNA primers that initiate leading and lagging strand DNA synthesis; required for bacteriophage SPP1 replication [PMID 23268446]
   effectors: the enzymatic activity is inhibited by (p)ppGpp during the stringent response, (p)ppGpp prevents DnaG from binding to replication forks and strongly inhibits primer extension [PMID 34389317, 33504660, 17350574]; dnaG primase activity is stimulated by dnaC [PMID 23563155]
   localization: Cytoplasm (Homogeneous) [PMID 16479537]
   essential: yes
- era (BSU_25290): ribosome assembly
   product: GTP-binding protein
   reaction: Binds and hydrolyzes GTP and readily exchanges GDP for GTP
   effectors: binds ppGpp [PMID 26951678], ppGpp may inhibit activity [PMID 26951678]
   localization: cytoplasm, throughout the cell [PMID 36406443]
   essential: yes
- ffh (BSU_15980): presecretory protein translocation
   product: signal recognition particle (SRP) component
   effectors: (p)ppGpp binds to ffh thus preventing membrane targeting of proteins [PMID 35217658]
   localization: cytoplasm (according to UniProt)
   essential: yes
- gdpP (BSU_40510): control of sporulation initiation, cell wall homeostasis
   product: c-di-AMP phosphodiesterase
   reaction: cyclic dinucleotide phosphodiesterase, hydrolysis of cyclic di-AMP [PMID 19901023]; 3',3'-c-di-AMP + H2O => 5'-O-phosphonoadenylyl-(3'→5')-adenosine + H+ (according to UniProt)
   effectors: ppGpp inhibits cyclic dinucleotide phosphodiesterase activity [PMID 19901023]; Heme binding suppresses phosphodiesterase activity [PMID 21257773]
   localization: cell membrane (according to UniProt)
- gmk (BSU_15680): GTP biosynthesis
   product: guanylate kinase (GMP:dATP, dGMP:ATP)
   EC: 2.7.4.8
   reaction: ATP + GMP => ADP + GDP (according to UniProt)
   effectors: inhibition of enzymatic activity by (p)ppGpp during the stringent response[PMID 22981860]
   modification: phosphorylated on Arg-134 and/or Arg-149[PMID 22517742]
   localization: cytoplasm (according to Swiss-Prot)
   essential: yes
- guaB (BSU_00090): biosynthesis of GMP
   product: IMP dehydrogenase
   EC: 1.1.1.205
   reaction: Inosine 5'-phosphate + NAD+ + H2O => xanthosine 5'-phosphate + NADH (according to UniProt)
   effectors: inhibition of enzymatic activity by (p)ppGpp during the stringent response [PMID 22981860, 6111556]; binding of Ap4A to the CBS domains results in octamer formation and inhibition of guaB [PMID 35953658]
   modification: phosphorylated (STY) [PMID 17726680]; Cys308 is S-cysteinylated after diamide stress [PMID 17611193], [PMID 17726680]; Cys308 is S-bacillithiolated by NaOCl stress in B. subtilis and other Bacillus species [PMID 22938038]
- hprT (BSU_00680): purine salvage and interconversion, control of ftsH expression
   product: hypoxanthine phosphoribosyltransferase
   EC: 2.4.2.8
   reaction: diphosphate + IMP => 5-phospho-α-D-ribose 1-diphosphate + hypoxanthine (according to UniProt); diphosphate + GMP => 5-phospho-α-D-ribose 1-diphosphate + guanine (according to UniProt)
   effectors: inhibition of enzymatic activity by (p)ppGpp during the ´stringent response´, (p)ppGpp binds to the acive site of the enzyme and prevents the conversion of the apo-tetramer to the active dimer [PMID 31552824, 22981860]
   kinetics: KM (PRPP): 166 µM [PMID 31552824]; KI (pppGpp): 1.7 µM [PMID 31552824]
   localization: cytoplasm (according to UniProt)
- infB (BSU_16630): translation
   product: initiation factor IF-2
   reaction: ribosome-dependent GTPase interacting with 30 ribosome subunits, ensures correct binding of initiator tRNAs [PMID 15755955, 26259514]; Putative cellular metabolic sensor and regulator that oscillates between an active GTP-bound form under conditions allowing active protein syntheses and an inactive ppGpp-bound form when depleting of nutrients [PMID 16968770]
   effectors: GTP and ppGpp [PMID 16968770]
   localization: cytoplasm (according to UniProt)
   essential: yes
- nahA (BSU_34780): initiation of RNA degradation
   product: RNA pyrophosphohydrolase
   reaction: converts primary transcripts to 5’-monophospate RNA [PMID 31740579]; prefers G-initiating  RNAs  and required at least one unpaired nucleotide at the 5’-end  of  its  substrates, with  the  5’-terminal nucleotide determining whether primarily ortho- or pyrophosphate is released [PMID 31740579]
   cofactors: Mn2+ [PMID 31740579]
- obg (BSU_27920): ribosome assembly, may be required to stimulate activity
   product: GTP-binding protein
   EC: 3.6.5.-
   reaction: binds and hydrolyzes GTP and readily exchanges GDP for GTP [PMID 39241998]; binds to the premature 50S ribosomal subunit and facilitates recruitment of rproteins and rRNA processing to form the mature 50S subunit [PMID 39241998]; binds GDP [PMID 39241998]; binds ppGpp [PMID 39241998]; binds GTP + Mg(2+) [PMID 39241998]
   localization: cytoplasm, throughout the cell [PMID 36406443]
- pgpH (BSU_25330): control of c-di-AMP homeostasis
   product: c-di-AMP specific phosphodiesterase
   reaction: hydrolysis of c-di-AMP to 5'-pApA [PMID 25583510]; 3',3'-c-di-AMP + H2O => 5'-O-phosphonoadenylyl-(3'→5')-adenosine + H+ (according to UniProt)
   cofactors: Mn2+ [PMID 25583510]
   effectors: ppGpp acts as allosteric inhibitor of phosphodiesterase activity (in Listeria monocytogenes) [PMID 25583510]
   localization: cell membrane [PMID 25583510]
- purR (BSU_00470): regulation of purine biosynthesis
   product: transcription repressor of the pur operon
   effectors: PRPP acts as inducer, binding results in release of PurR from the operator [PMID 10919400]; (p)ppGpp acts as an anti-inducer, prevents binding of the inducer PRPP [PMID 34967415]
   kinetics: KD for ppGpp: 4.4 µM [PMID 34967415]
- rbgA (BSU_16050): Ribosome assembly
   product: GTPase
   reaction: proper positioning of L6 in the large subunit of the ribosome prior to incorporation of L16 [PMID 25330043]; unlocks the conformation adopted by 23S rRNA helices H97 and H42, which is imposed by the entry of uL6 [PMID 35141754]; binds and hydrolyzes GTP and readily exchanges GDP for GTP; stabilizes rRNA helices in the A and P functional sites [PMID 31665744]
   effectors: GTPase activity requires binding of L16 to the 50S subunit of the ribosome [PMID 24335279]; binds ppGpp [PMID 26951678], ppGpp inhibits activity [PMID 30366986, 26951678]
   localization: cytoplasm (according to Swiss-Prot)
   essential: yes
- rel (BSU_27600): synthesis and degradation of (p)ppGpp, triggering the stringent response regulon
   product: GTP pyrophosphokinase
   EC: 2.7.6.5
   reaction: ATP + GTP => AMP + pppGpp (according to UniProt)
   effectors: (p)ppGpp synthesis is activated by uncharged tRNAs in a ribosome-dependent manner [PMID 33330919]; synthetase activity of RelA is activated by pppGpp binding to an allosteric site in the NTD region [PMID 33330919]; hydrolase activity of ReAl is inhibited by (p)ppGpp [PMID 34416138]; the interaction with comGA inhibits the hydrolysis of ppGpp [PMID 25899641]; heat stress triggers (p)ppGpp synthesis [PMID 32176689]; the presence of immature tRNAs due to depletion of RNase P or RNase Z triggers (p)ppGpp synthesis by rel [PMID 31003868]; interaction with apo-darB (under conditions of potassium starvation) triggers (p)ppGpp synthesis and inhibits (p)ppGpp hydrolysis [PMID 33619274]
- sasB (BSU_11600): ppGpp synthesis independent from stringent response
   product: (p)ppGpp synthetase
   reaction: ATP + GTP => AMP + guanosine 3'-diphosphate 5'-triphosphate (according to UniProt)
   effectors: allosterically activated by pppGpp [PMID 26460002], this is inhibited by the sasA product pGpp [PMID 35594298]
- xpt (BSU_22070): purine salvage and interconversion
   product: xanthine phosphoribosyltransferase
   EC: 2.4.2.22
   reaction: 5-phospho-α-D-ribose 1-diphosphate + xanthine => diphosphate + XMP (according to UniProt)
   effectors: strongly inhibited by pGpp and ppGpp [PMID 32446804]; weakly inhibited by pppGpp [PMID 32446804]
   localization: cytoplasm (according to Swiss-Prot)
- ynbA (BSU_17430): rescuing of translationally arrested ribosomes
   product: GTP-binding protein, ribosome-splitting factor
   reaction: binds and hydrolyzes GTP and readily exchanges GDP for GTP; rescuing of translationally arrested ribosomes [PMID 26458047]
   effectors: binds ppGpp [PMID 26951678], ppGpp may inhibit activity [PMID 26951678]
- zagA (BSU_03360): supply of zinc from rpmE to folE
   product: ZTP activated GTPase A
   reaction: has GTPase and ZTPase activity [PMID 31132310]; mobilization of zinc from rpmE (after insertion of rpmEB into the ribosome), to provide it to folE [PMID 31132310]; the interaction with FolE facilitates the supply of zinc to folE under conditions of zinc limitation [PMID 31132310]
   effectors: ZTP (stimulates interaction with folE) reference
   kinetics: KM for GTP: 40 µM [PMID 31132310]; KM for ZTP: 36 µM [PMID 31132310]
   modification: phosphorylated on Arg-58 [PMID 22517742]
   localization: membrane associated [PMID 18763711]
- guaB (BSU_00090): biosynthesis of GMP
   product: IMP dehydrogenase
   EC: 1.1.1.205
   reaction: Inosine 5'-phosphate + NAD+ + H2O => xanthosine 5'-phosphate + NADH (according to UniProt)
   effectors: inhibition of enzymatic activity by (p)ppGpp during the stringent response [PMID 22981860, 6111556]; binding of Ap4A to the CBS domains results in octamer formation and inhibition of guaB [PMID 35953658]
   modification: phosphorylated (STY) [PMID 17726680]; Cys308 is S-cysteinylated after diamide stress [PMID 17611193], [PMID 17726680]; Cys308 is S-bacillithiolated by NaOCl stress in B. subtilis and other Bacillus species [PMID 22938038]

Parent categories: Information processing

Sub-categories: Targets of (p)ppGpp; Targets of c-di-AMP; Targets of c-di-GMP
